methylxanthine N1-demethylase
KEGG ortholog K21722
Symbol: ndmA
EC: 1.14.13.178

Reactions catalysed:
* Caffeine + NADH + H+ + Oxygen <=> Theobromine + NAD+ + Formaldehyde + H2O (R07955)
* Caffeine + NADPH + H+ + Oxygen <=> Theobromine + NADP+ + Formaldehyde + H2O (R07956)
* 1,7-Dimethylxanthine + NADH + H+ + Oxygen <=> 7-Methylxanthine + NAD+ + Formaldehyde + H2O (R07957)
* 1,7-Dimethylxanthine + NADPH + H+ + Oxygen <=> 7-Methylxanthine + NADP+ + Formaldehyde + H2O (R07958)
* 1-Methylxanthine + NADH + H+ + Oxygen <=> Xanthine + NAD+ + Formaldehyde + H2O (R07969)
* 1-Methylxanthine + NADPH + H+ + Oxygen <=> Xanthine + NADP+ + Formaldehyde + H2O (R07970)
* Theophylline + NADH + H+ + Oxygen <=> 3-Methylxanthine + NAD+ + Formaldehyde + H2O (R07973)
* Theophylline + NADPH + H+ + Oxygen <=> 3-Methylxanthine + NADP+ + Formaldehyde + H2O (R07974)

Pathways:
* Caffeine metabolism (map00232)
* Metabolic pathways (map01100)
* Biosynthesis of secondary metabolites (map01110)
* Microbial metabolism in diverse environments (map01120)

Modules:
* Caffeine degradation, caffeine => xanthine (M00915)

Functional classification:
* Enzymes > 1. Oxidoreductases > 1.14  Acting on paired donors, with incorporation or reduction of molecular oxygen > 1.14.13  With NADH or NADPH as one donor, and incorporation of one atom of oxygen into the other donor > 1.14.13.178  methylxanthine N1-demethylase

Cross-references:
* COG: COG4638

References:
* Summers RM et al. Novel, highly specific N-demethylases enable bacteria to live on caffeine and related purine alkaloids. J Bacteriol 194:2041-9 (2012) doi:10.1128/JB.06637-11
